Reaction: (1->6)-alpha-D-glucan (CHEBI:18269) + sucrose (CHEBI:17992) => D-fructofuranose (CHEBI:37721) + (1->6)-alpha-D-glucan (n+1) (CHEBI:X00693)

Catalytic residues:
- Asp477 (Asp477 in PDB 3aie chain A, CATH 3.20.20.80): nucleofuge, nucleophile
- Glu515 (Glu515 in PDB 3aie chain A, CATH 3.20.20.80): proton acceptor, proton donor
- Asp588 (Asp588 in PDB 3aie chain A, CATH 3.20.20.470): transition state stabiliser

Mechanism proposal 1 (rating 3 of 3): A concerted mechanism for sucrose hydrolysis in which the first event corresponds to the glyosidic bond breakage assisted by Glu515, followed by the nucleophilic attack of Asp477, leading to the formation of the Covalent Glycosyl Enzyme (CGE) intermediate which breaks down to give the products.
Step 1. Asp477 mounts a nucleophilic attack to the anomeric carbon of the glucosyl moiety of sucrose. Glu515 protonates the glycosidic oxygen which leads to fructosyl leaving group.
Step 2. The leaving fructose from the previous step is exchanged with another sucrose. Glu515 deprotonates this sucrose which inturn attacks the anomeric carbon of the Asp-sucrose molecule, Asp477 departs.
Chemical components: overall product formed, bimolecular nucleophilic substitution, rate-determining step, overall reactant used, proton transfer
References: (PMID:29557467)

The enzyme is Glucansucrases (GTF-SI) (EC 2.4.1.125), M-CSA entry 1002. Reference protein: gtfC (P13470) of Streptococcus mutans serotype c (strain ATCC 700610 / UA159).
Glucotransferases are multidomain enzymes that catalyze the polymerization of glucans. They are found in Streptococcus mutants and are an essential agent in dental caries pathogenesis for which they have gained importance in the search for new treatments against infection.
